# RbkR regulon

Organism: Methanoculleus marisnigri JR1
Source: RegPrecise 3
Regulator type: Transcription factor
Size: 2 genes in 1 operons
Method: comparative genomics reconstruction; positions are relative to the first gene's start codon

Regulated operons:
Operon rbkR-ribB
  Site: CATCTCAATTATGGTATA at -18 (score 5.4)
  rbkR (Memar_2359): DNA-binding HTH domain in riboflavin kinase / CTP-dependent archaeal riboflavin kinase
  ribB (Memar_2358): 3,4-dihydroxy-2-butanone 4-phosphate synthase

Biological process: Riboflavin biosynthesis
Effector: Flavin mononucleotide
Regulator family: [Other]
Regulator locus tag: Memar_2359
Regulog: RbkR - Methanomicrobiales
